C1QB (complement component 1, q subcomponent, B chain)
Signalling relations curated in SPIKE. Organism: Homo sapiens.

Member of: CIQ (complex)
Interacts with: C1QC (IP) [PMID 16189514]; C1R (IP) [PMID 16189514]; DEFA1 (IP) [PMID 16189514]